MNXR111091: 3-dehydro-6-deoxoteasterone,NADPH---hemoprotein reductase:oxygen oxidoreductase (3-dehydroteasterone-forming)

Reaction: 2 [Reduced NADPH---hemoprotein reductase] + 3-Dehydro-6-deoxoteasterone + 2 O2 = 2 [Oxidized NADPH---hemoprotein reductase] + 3-Dehydroteasterone + 3 H2O
Not balanced or not checked.
Compounds:
- [Reduced NADPH---hemoprotein reductase] (MNXM728239; keggC:C03024)
- 3-Dehydro-6-deoxoteasterone (MNXM732214; keggC:C15800), C28H48O3, charge 0, SMILES CC(C)[C@H](C)[C@@H](O)[C@H](O)[C@@H](C)[C@H]1CCC2[C@@H]3CC[C@H]4CC(=O)CC[C@]4(C)[C@H]3CC[C@@]21C
- O2 (MNXM735438; chebi:15379), O2, charge 0, SMILES O=O
- [Oxidized NADPH---hemoprotein reductase] (MNXM729103; keggC:C03161)
- 3-Dehydroteasterone (MNXM734863; keggC:C15792), C28H46O4, charge 0, SMILES CC(C)[C@H](C)[C@@H](O)[C@H](O)[C@@H](C)[C@H]1CCC2[C@@H]3CC(=O)[C@H]4CC(=O)CC[C@]4(C)[C@H]3CC[C@@]21C
- H2O (WATER; mnx:WATER), H2O, charge 0, SMILES [H]O[H]
EC numbers: 1.14.14.179 (brassinosteroid 6-oxygenase)

The same reaction in each source database:
- KEGG R07457 (3-dehydro-6-deoxoteasterone,NADPH---hemoprotein reductase:oxygen oxidoreductase (3-dehydroteasterone-forming)): 3-Dehydro-6-deoxoteasterone + 2 Oxygen + 2 [Reduced NADPH---hemoprotein reductase] <=> 3-Dehydroteasterone + 3 H2O + 2 [Oxidized NADPH---hemoprotein reductase]
